glutaconyl-1-CoA carboxy-lyase
KEGG reaction R03028
Also called: 4-carboxybut-2-enoyl-CoA carboxy-lyase (but-2-enoyl-CoA-forming)

## Equation
Glutaconyl-1-CoA <=> Crotonoyl-CoA + CO2

## Compounds
* CO2 (C00011, CO2)
* Crotonoyl-CoA (C00877, C25H40N7O17P3S)
* Glutaconyl-1-CoA (C02411, C26H40N7O19P3S)

## Substrate-product pairs
* Crotonoyl-CoA / Glutaconyl-1-CoA (RC00832)

## Pathways
* Benzoate degradation (map00362)
* Butanoate metabolism (map00650)
* Metabolic pathways (map01100)
* Microbial metabolism in diverse environments (map01120)

## Enzymes
* 1.3.99.8 2-furoyl-CoA dehydrogenase (EC 1.3.8.6)
* glutaconyl-CoA decarboxylase (EC 7.2.4.5)

## Orthologs
* glutaconyl-CoA decarboxylase subunit alpha (gcdA, K01615)
* carboxybiotin decarboxylase (madB, oadB, K20509)
* glutaconyl-CoA/methylmalonyl-CoA decarboxylase subunit gamma (gcdC, mmdC, K23351)
* glutaconyl-CoA/methylmalonyl-CoA decarboxylase subunit delta (gcdD, mmdD, K23352)

## Comment
* following after R10074 (ec 1.3.8.6)
* requires Na+ and acts as a sodium pump (ec 7.2.4.5)

## Cross-references
* RHEA: 23975
